melatonin degradation III

Organism: Homo sapiens
Source: HumanCyc (Pathway Commons 12) PWY-6400

Steps in order:

Step 1: melatonin + hydrogen peroxide → N1-acetyl-N2-formyl-5-methoxykynuramine + 2 H+
Myeloperoxidase can catalyze the conversion of n-acetyl-5-methoxy-tryptamine to cpd-12022 by two different reaction mechanisms. One is the classical peroxidation mechanism in which n-acetyl-5-methoxy-tryptamine is oxidized to radicals by hydrogen-peroxide. Addition of super-oxide to the melatonin radicals forms an unstable peroxide that decays to cpd-12022. Alternatively, in a novel mechanism myeloperoxidase can use super-oxide to insert O2 into n-acetyl-5-methoxy-tryptamine, forming cpd-12022 (PMID 16148002). Kinetic analysis showed a sigmoidal curve for n-acetyl-5-methoxy-tryptamine oxidation suggesting positive allosteric behavior. The Hill coefficient was 2.2 +/- 0.2 (PMID 15636586). Other compounds that could serve as a substrate for the enzyme as shown here. A variety of other compounds tested were not substrates, including benzimidazole, indole-3-acetate and indole-3-glyoxylate (see (PMID 15636586)).
hydrogen peroxide + melatonin -> 2 H+ + N1-acetyl-N2-formyl-5-methoxykynuramine
Takes place in: cytosol
Catalyst: myeloperoxidase
Where:
  N1-acetyl-N2-formyl-5-methoxykynuramine = Formyl-N-acetyl-5-methoxykynurenamine
References, PMID: 15636586, 16148002
Followed by: step 2

Step 2: N1-acetyl-N2-formyl-5-methoxykynuramine + H2O → N-acetyl-5-methoxykynurenamine + formate + H+
H2O + N1-acetyl-N2-formyl-5-methoxykynuramine -> formate + H+ + N-acetyl-5-methoxykynurenamine
Takes place in: cytosol